A pathway in Homo sapiens.

Steps of the pathway (the order is not curated; it follows the arrows of the diagram):
1. DNM2 -> Early endosome
2. Synaptic vesicle (RAB3A, RAB3B) -> Neuron

Also drawn, without a connecting line: EGR2 [nucleus]; PMP22 [schwann cell]; LRSAM1 [late endosome/ lysosome]; MTMR2 [schwann cell]; RAB7A [schwann cell]; FIG4 [late endosome/ lysosome]; SBF2 [schwann cell]; RABAC1 [late endosome/ lysosome]; NEFL [schwann cell]; HSPB8 [schwann cell]; HSPB1 [schwann cell]; RAB3A [schwann cell]; RAB3B [schwann cell]; KIF1B [schwann cell]; MPZ [schwann cell]

Gene products (27): RAB11A, NDRG1, RAB4A, EGR2, PMP22, SH3TC2, LITAF, MTMR2, DNM2, MPZ, RAB4B, RAB11B, RAB25, SBF2, FIG4, NEFL, HSPB1, RAB3A, FGD4, HSPB8, GDAP1, MFN2, KIF1B, LRSAM1, RAB7A, RAB3B, RABAC1

This is the pathway: Intracellular trafficking proteins involved in CMT neuropathy
Homo sapiens pathway, WikiPathways WP4856
Classified as: neuron; cellular trafficking cycle pathway; genetic disease; nervous system disease; Charcot-Marie-Tooth disease; Schwann cell

Charcot-Marie-Tooth (CMT) disease is one of the most common inherited peripheral neuropathies. This peripheral neuropathy is highly heterogeneous (clinically and genetically) and is characterized by a slowly progressive degeneration of the muscle of the foot, lower leg, hand and forearm, accompanied by sensory loss in the toes, fingers and limbs. Mutations in genes involved in intracellular trafficking are increasingly being implicated in various human diseases, including neuronal diseases. This pathway highlights genes with known mutations in CMTs relevant to intracellular trafficking. 

DNM2 regulates vesicle budding. KIF1B controls vesicle motility on microtubules. LITAF and LRSAM are present in the endocytic pathway and probably regulate protein degradation. Myotubularin-related proteins (MTMR2 and MTMR13) and FIG4 regulate PI metabolism at the level of early endosomes and late endosomes, respectively. Rab7 is present on late endosomes and regulates transport to lysosomes. SH3TC2 regulates endosomal recycling together with Rab11, while NDRG1 regulates membrane traffic at the level of early endosomes together with Rab4 and PRA1. HSPs regulate proteasomal degradation and associate with neurofilaments and actin filaments. FGD4 associates with and regulates actin filaments. MFN2 and GDAP regulate mitochondrial dynamics and mitochondrial axonal transport.

This pathway is based on figure 4 and table 1 from Bucci et al. Description adapted from the figure legend and abstract.

Diagram labels: Nucleus; Myelin; Late endosome/ Lysosome; Schwann Cell; Dynein/Dynactin; Microtubule; Synaptic vesicle
References:
- Bucci C et al. (2012) Charcot-Marie-Tooth disease and intracellular traffic. Prog Neurobiol. PMID 22465036